IGFBP7 (insulin-like growth factor binding protein 7)
Signalling relations curated in SPIKE. Organism: Homo sapiens.

- Interacts with: CCL21 (IP) [PMID 16713569]